cucurbitadienol 19-hydroxylase
KEGG ortholog K25486
Symbol: CYP88L2
EC: 1.14.14.-

Reactions catalysed
  Cucurbitadienol + [Reduced NADPH---hemoprotein reductase] + Oxygen <=> 19-Hydroxycucurbitadienol + [Oxidized NADPH---hemoprotein reductase] + H2O (R12833)

Pathways
  Biosynthesis of various alkaloids (map00996)
  Biosynthesis of secondary metabolites (map01110)

Functional classification
  KEGG Orthology (KO) > Brite Hierarchies > Protein families: metabolism > Cytochrome P450
  Cytochrome P450 > Cytochrome P450, plant type > CYP88 family

References
  Shang Y et al. Plant science. Biosynthesis, regulation, and domestication of bitterness in cucumber. Science 346:1084-8 (2014) doi:10.1126/science.1259215
